ADP-L-glycero-beta-D-manno-heptose biosynthesis in Proteus mirabilis (strain HI4320)

Class: Nucleotide-sugar biosynthesis

Sub-pathway: ADP-L-glycero-beta-D-manno-heptose from D-glycero-beta-D-manno-heptose 7-phosphate
Step 1 of 4: Bifunctional protein HldE, gene hldE (PMI2358), UniProt B4EW46, EC 2.7.1.167, 2.7.7.70
  D-glycero-beta-D-manno-heptose 7-phosphate + ATP = D-glycero-beta-D-manno-heptose 1,7-bisphosphate + ADP + H(+) [RHEA:27473]
  D-glycero-beta-D-manno-heptose 1-phosphate + ATP + H(+) = ADP-D-glycero-beta-D-manno-heptose + diphosphate [RHEA:27465]
  Function: Catalyzes the phosphorylation of D-glycero-D-manno-heptose 7-phosphate at the C-1 position to selectively form D-glycero-beta-D-manno-heptose-1,7-bisphosphate.
  Function: Catalyzes the ADP transfer from ATP to D-glycero-beta-D-manno-heptose 1-phosphate, yielding ADP-D-glycero-beta-D-manno-heptose.
  Evidence for the pathway: by sequence model
Step 3 of 4: Bifunctional protein HldE, gene hldE (PMI2358), UniProt B4EW46, EC 2.7.1.167, 2.7.7.70
  D-glycero-beta-D-manno-heptose 7-phosphate + ATP = D-glycero-beta-D-manno-heptose 1,7-bisphosphate + ADP + H(+) [RHEA:27473]
  D-glycero-beta-D-manno-heptose 1-phosphate + ATP + H(+) = ADP-D-glycero-beta-D-manno-heptose + diphosphate [RHEA:27465]
  Function: Catalyzes the phosphorylation of D-glycero-D-manno-heptose 7-phosphate at the C-1 position to selectively form D-glycero-beta-D-manno-heptose-1,7-bisphosphate.
  Function: Catalyzes the ADP transfer from ATP to D-glycero-beta-D-manno-heptose 1-phosphate, yielding ADP-D-glycero-beta-D-manno-heptose.
  Evidence for the pathway: by sequence model
Step 4 of 4: ADP-L-glycero-D-manno-heptose-6-epimerase, gene hldD (PMI3176), UniProt B4F132, EC 5.1.3.20
  ADP-D-glycero-beta-D-manno-heptose = ADP-L-glycero-beta-D-manno-heptose [RHEA:17577]
  Cofactors: NADP(+)
  Function: Catalyzes the interconversion between ADP-D-glycero-beta-D-manno-heptose and ADP-L-glycero-beta-D-manno-heptose via an epimerization at carbon 6 of the heptose.
  Evidence for the pathway: by sequence model
